MNXR183914: reaction in the MetaNetX namespace

Reaction: a 1-stearoyl 2-acyl-sn-glycerol 3-phosphate + ACP = Acyl-[acyl-carrier protein] + 1-octadecanoyl-sn-glycero-3-phosphate
Not balanced or not checked.

The same reaction in each source database:
- ModelSEED rxn41206: Acyl-[acyl-carrier protein] + 1-octadecanoyl-sn-glycerol 3-phosphate = ACP + 1-Stearoyl-L-Phosphatidate
